(indol-3-yl)acetate(in) + ATP + H2O = (indol-3-yl)acetate(out) + ADP + phosphate + H(+)
Rhea reaction RHEA:84235

Participants:
- (indol-3-yl)acetate [indole-3-acetate] (inside): CHEBI:30854; formula C10H8NO2, charge -1; SMILES O=C([O-])Cc1c[nH]c2ccccc12
- ATP [ATP(4−)]: CHEBI:30616; formula C10H12N5O13P3, charge -4; SMILES Nc1ncnc2c1ncn2[C@@H]1O[C@H](COP(=O)([O-])OP(=O)([O-])OP(=O)([O-])[O-])[C@@H](O)[C@H]1O
- H2O [water]: CHEBI:15377; formula H2O, charge 0; SMILES O
- (indol-3-yl)acetate [indole-3-acetate] (outside): CHEBI:30854; formula C10H8NO2, charge -1; SMILES O=C([O-])Cc1c[nH]c2ccccc12
- ADP [ADP(3−)]: CHEBI:456216; formula C10H12N5O10P2, charge -3; SMILES Nc1ncnc2c1ncn2[C@@H]1O[C@H](COP(=O)([O-])OP(=O)([O-])[O-])[C@@H](O)[C@H]1O
- phosphate [hydrogenphosphate]: CHEBI:43474; formula HO4P, charge -2; SMILES O=P([O-])([O-])O
- H(+) [hydron]: CHEBI:15378; formula H, charge 1; SMILES [H+]
Reaction SMILES (left to right): O=C([O-])CC1=CN/C2=C\C=C/C=C\12.NC1=NC=NC2=C1N=CN2[C@@H]1O[C@H](COP(=O)([O-])OP(=O)([O-])OP(=O)([O-])[O-])[C@@H](O)[C@H]1O.[H]O[H]>>O=C([O-])CC1=CN/C2=C\C=C/C=C\12.NC1=NC=NC2=C1N=CN2[C@@H]1O[C@H](COP(=O)([O-])OP(=O)([O-])[O-])[C@@H](O)[C@H]1O.O=P([O-])([O-])O.[H+]
Status: approved, transport across a membrane, chemically balanced.

Enzymes curated in Swiss-Prot (5 proteins, 1 organisms):
- Arabidopsis thaliana (Mouse-ear cress): ABCB6, ABC transporter B family member 6 (Q8LPT1; physiological direction left-to-right; curator inference; PMID:35528937); ABCB11, ABC transporter B family member 11 (Q9FWX7; physiological direction left-to-right; curator inference; PMID:35528937); ABCB19, ABC transporter B family member 19 (Q9LJX0; physiological direction left-to-right; experimental; PMID:32855213); ABCB20, ABC transporter B family member 20 (Q9M3B9; physiological direction left-to-right; curator inference; PMID:35528937); ABCB1, ABC transporter B family member 1 (Q9ZR72; physiological direction left-to-right; experimental; PMID:32855213)

Literature: PMID:16212599, PMID:39497419, PMID:38513023
